An enzyme

Reaction:
* 4 2-aminophenol + 3 O2 = 2 2-aminophenoxazin-3-one + 6 H2O

Reactions in KEGG:
* 2 2-Aminophenol + Oxygen <=> 2 6-Iminocyclohexa-2,4-dienone + 2 H2O (R08762)
* 2 6-Iminocyclohexa-2,4-dienone + Acceptor <=> 2-Aminophenoxazin-3-one + Reduced acceptor (R08763)
* 4 2-Aminophenol + 3 Oxygen <=> 2 2-Aminophenoxazin-3-one + 6 H2O (R00074)

Substrates:
* 2-aminophenol; O2

Products:
* 2-aminophenoxazin-3-one; H2O

Pathways:
* Tryptophan metabolism (map00380)
* Metabolic pathways (map01100)

The enzyme described above: o-aminophenol oxidase
EC 1.10.3.4
Class: Oxidoreductases > Acting on diphenols and related substances as donors > With oxygen as acceptor
Systematic name: 2-aminophenol:oxygen oxidoreductase
Also called: isophenoxazine synthase; o-aminophenol:O2 oxidoreductase; 2-aminophenol:O2 oxidoreductase

Comment:
* A flavoprotein which catalyses a 6-electron oxidation. The enzyme from the plant Tecoma stans requires Mn2+ and FAD [1] whereas the fungus Pycnoporus coccineus requires Mn2+ and riboflavin 5'-phosphate [2], the bacteria Streptomyces antibioticus requires Cu2+ [4] and the plant Bauhenia monandra does not require any co-factors [3].

Orthologs:
* o-aminophenol oxidase (phsA, K20219)
* grixazone synthase / o-aminophenol oxidase (griF, K20204)

History:
* EC 1.10.3.4 created 1972, modified 2006

References:
* NAIR PM and VAIDYANATHAN CS. ISOPHENOXAZINE SYNTHASE. Biochim Biophys Acta 81:507-16 (1964) PMID:14170322
* NAIR PM and VINING LC. ESOPHENOXAZINE SYNTHASE APOENZYME FROM PYCNOPORUS COCCINEUS. Biochim Biophys Acta 96:318-27 (1965) PMID:14298835
* Subba Rao PV and Vaidyanathan CS. Studies on the metabolism of o-aminophenol. Purification and properties of isophenoxazine synthase from Bauhenia monandra. Arch Biochem Biophys 118:388-94 (1967) PMID:4166439
* Barry CE 3rd et al. Phenoxazinone synthase: mechanism for the formation of the phenoxazinone chromophore of actinomycin. Biochemistry 28:6323-33 (1989) PMID:2477054
